Curated chemical-gene interactions, Comparative Toxicogenomics Database
Organism: Rattus norvegicus

Interactions in context:
- the compound inhibits the reaction [[Fructose co-treated with Streptozocin] results in decreased expression of CNR1 mRNA] (PMID 31468622)
- the compound inhibits the reaction [[Fructose co-treated with Streptozocin] results in decreased expression of GLP1R mRNA] (PMID 31468622)
- the compound inhibits the reaction [[Fructose co-treated with Streptozocin] results in increased expression of MIR33A mRNA] (PMID 31468622)

Compound: Ghrelin (MeSH D054439)
